STARD10 (StAR-related lipid transfer (START) domain containing 10)
Signalling relations curated in SPIKE. Organism: Homo sapiens.

Upstream: MYC inhibits (-) STARD10 by transcription regulation. MYC putative target genes [Zeller 2006, PMID 17093053]